Organism: Mus musculus
Source: PhosphoSitePlus regulatory sites

Modified sites with a known effect (2):
- S18 phosphorylation: ADDSQCDsGIESLRS | function: protein degradation | PMID 10497169
- S22 phosphorylation: QCDSGIEsLRSLRSL | function: protein degradation | PMID 10497169

Protein: Nfkbie (nuclear factor of kappa light polypeptide gene enhancer in B cells inhibitor, epsilon)
Protein type: DNA-binding; Inhibitor
UniProt: O54910
